Ortholog: centromere protein F
KEGG ortholog K11499
Symbol: CENPF

Diseases:
Stromme syndrome (H01814)

Functional classification:
KEGG Orthology (KO) > Brite Hierarchies > Protein families: genetic information processing > Chromosome and associated proteins
Chromosome and associated proteins > Eukaryotic type > Centromeric chromatin formation proteins > Kinetochore proteins > Centromere proteins

Genes in model organisms:
Homo sapiens (human): CENPF
Mus musculus (house mouse): Cenpf
Rattus norvegicus (rat): Cenpf
Danio rerio (zebrafish): cenpf

References:
Vergnolle MA and Taylor SS. Cenp-F links kinetochores to Ndel1/Nde1/Lis1/dynein microtubule motor complexes. Curr Biol 17:1173-9 (2007) doi:10.1016/j.cub.2007.05.077
